A compound

Properties
  Formula: C17H19N4O10P
  Exact mass: 470.0839
  Mol weight: 470.33

Reactions
  FMN + Oxygen <=> this compound + H2O (R11961, EC 2.6.1.114)
  this compound + H2O + Acceptor <=> 8-Carboxy-8-demethylriboflavin 5'-phosphate + Reduced acceptor (R11962, EC 2.6.1.114)

Pathways
  Biosynthesis of various antibiotics (map00998)
  Metabolic pathways (map01100)
  Biosynthesis of secondary metabolites (map01110)

Modules
  Roseoflavin biosynthesis, FMN => roseoflavin (M00890)

Name of this compound: 8-Demethyl-8-formylriboflavin 5'-phosphate
KEGG compound C21803
